Class: G protein-coupled receptor

Ligands:
- Approved drug: cromoglicic acid (agonist; pEC50 4.3; human; PMID 20022913)
- Approved drug: diphenidol (agonist; human; PMID 20022913)
- Approved drug: methoxsalen (agonist; pEC50 4.9; human; PMID 26501253)
- Approved drug: tobramycin (agonist; pEC50 4.3; human; PMID 30011231)
- ritanserin (agonist; pEC50 5.2; human; PMID 26501253)
- vanillin (agonist; pEC50 3.3; human; PMID 34307435)

Target: TAS2R20
Family: Taste 2 receptors
Genes: human TAS2R20